Reaction: S-adenosyl-L-homocysteine (MNXM1102167) + H(+) (MNXM1) + N(5)-methyl-L-glutamine residue (MNXM729173) = S-adenosyl-L-methionine (MNXM1363767) + L-glutamine residue (MNXM729170)
Mass and charge balanced.

The same reaction in each source database:
- MetaCyc: S-adenosyl-L-methionine + a [release factor]-L-glutamine => a [release factor]-N5-methyl-L-glutamine + S-adenosyl-L-homocysteine + H+
- MetaCyc: S-adenosyl-L-methionine + a [ribosomal protein L3]-L-glutamine => a [ribosomal protein L3]-N5-methyl-L-glutamine + S-adenosyl-L-homocysteine + H+
- ModelSEED: S-Adenosyl-L-methionine + Protein-L-glutamine = S-Adenosyl-homocysteine + H+ + Protein-N5-methyl-L-glutamine

Names: RXN0-1241.c; peptide chain release factor N(5)-glutamine methyltransferase; ribosomal protein uL3 N(5)-glutamine methyltransferase
EC numbers: 2.1.1.297 (peptide chain release factor N(5)-glutamine methyltransferase); 2.1.1.298 (ribosomal protein uL3 N(5)-glutamine methyltransferase)
Source identifiers: MetaCyc RXN-14992, MetaCyc RXN0-1241, ModelSEED rxn25984
MetaNetX MNXR119058
